Inhibition of VEGF signaling pathways
Molecular and Clinical Aspects of Targeting the VEGF Pathway in Tumors. Grzegorz Korpanty, et al. J Oncol. 2010;2010:652320. PMC2902148, F2

Inhibition of VEGF signaling pathways. Several classes of drugs have been developed to combat VEGF-mediated tumor angiogenesis. Monoclonal anti-VEGF antibodies (e.g., bevacizumab) and soluble receptor constructs (e.g., VEGF-Trap) bind to the VEGF and PlGF preventing their interaction and signaling through VEGFR1 and VEGFR2. Tyrosine kinase inhibitors (TKIs) inhibit the intracellular tyrosine kinase activity of VEGF receptors, blocking downstream signaling.

Possible Homo sapiens genes, matched automatically to the figure's text: VEGFA, VEGFB, VEGFC
